NISCH (Homo sapiens): relations recorded in Comparative Toxicogenomics Database
Gene-to-gene relations here were derived automatically, often by joining two papers through a shared chemical. They need not mean that one gene acts on the other.

NISCH has its expression controlled by INS [PMID 28628672]; PPARA [PMID 19710929]; TP53 [PMID 19946333].
NISCH is affected by 2-methylcholine [PMID 21179406]; 3-isobutyl-1-methyl-7H-xanthine [PMID 28628672]; 4,4'-sulfonyldiphenol [PMID 31601247]; Aflatoxin B2 alpha [PMID 30157460]; CGP 52608 [PMID 28238834]; FR900359 [PMID 37730182]; N(alpha)-methyl-L-tryptophan [PMID 31054353]; Vincristine [PMID 23649840]; aflatoxin B1 [PMID 27153756, 30157460]; all-trans-retinoic acid [PMID 33167477]; aristolochic acid A [PMID 33212167]; bisphenol F [PMID 28628672]; cadmium atom [PMID 35301059]; caffeine [PMID 35688186]; cisplatin [PMID 21858171]; deguelin [PMID 33512557]; dexamethasone [PMID 28628672]; dicrotophos [PMID 28302478]; doxorubicin [PMID 25896364, 29803840]; indometacin [PMID 28628672]; ivermectin [PMID 32959892]; methyl methanesulfonate [PMID 23649840]; methylmercury chloride [PMID 28001369]; motexafin gadolinium [PMID 16357179]; perfluorohexanesulfonic acid [PMID 25812627].
NISCH is affected by perfluorononanoic acid [PMID 25812627]; perfluorooctane-1-sulfonic acid [PMID 25812627, 37528559]; perfluorooctanoic acid [PMID 25812627]; picoxystrobin [PMID 33512557]; pinostrobin [PMID 37777166]; pirinixic acid [PMID 19710929]; piroxicam [PMID 21858171]; temozolomide [PMID 31758290]; tert-butyl hydroperoxide [PMID 15336504]; valproic acid [PMID 25979313, 28001369, 29154799]; zinc acetate [PMID 16357179].
NISCH is in a complex with RORA.